RHEA:33371: protein-N(pi)-phosphohistidine--trehalose phosphotransferase

Enzyme classification: EC 2.7.1.201, protein-N(pi)-phosphohistidine--trehalose phosphotransferase
Equation: alpha,alpha-trehalose(out) + N(pros)-phospho-L-histidyl-[protein] = alpha,alpha-trehalose 6-phosphate(in) + L-histidyl-[protein]
Left side:
- alpha,alpha-trehalose [α,α-trehalose] (outside): CHEBI:16551; formula C12H22O11, charge 0; SMILES OC[C@H]1O[C@H](O[C@H]2O[C@H](CO)[C@@H](O)[C@H](O)[C@H]2O)[C@H](O)[C@@H](O)[C@@H]1O
- N(pros)-phospho-L-histidyl-[protein]: GENERIC:9746; reactive part N(pros)-phospho-L-histidine residue (CHEBI:64837)
Right side:
- alpha,alpha-trehalose 6-phosphate [α,α-trehalose 6-phosphate(2−)] (inside): CHEBI:58429; formula C12H21O14P, charge -2; SMILES O=P([O-])([O-])OC[C@H]1O[C@H](O[C@H]2O[C@H](CO)[C@@H](O)[C@H](O)[C@H]2O)[C@H](O)[C@@H](O)[C@@H]1O
- L-histidyl-[protein]: GENERIC:9745; reactive part L-histidine residue (CHEBI:29979)
Reaction SMILES (left to right): OC[C@H]1O[C@H](O[C@H]2O[C@H](CO)[C@@H](O)[C@H](O)[C@H]2O)[C@H](O)[C@@H](O)[C@@H]1O.*N[C@@H](CC1=CN=CN1P(=O)([O-])[O-])C(*)=O>>O=P([O-])([O-])OC[C@H]1O[C@H](O[C@H]2O[C@H](CO)[C@@H](O)[C@H](O)[C@H]2O)[C@H](O)[C@@H](O)[C@@H]1O.*N[C@@H](CC1=CNC=N1)C(*)=O
Status: approved, transport across a membrane, chemically balanced.
Cross-references: EcoCyc TRANS-RXN-168; MetaCyc TRANS-RXN-168; KEGG R02780

Enzymes curated in Swiss-Prot (2 proteins, 2 organisms):
- Escherichia coli (strain K12): treB, PTS system trehalose-specific EIIBC component (P36672; experimental; PMID:2160944)
- Bacillus subtilis (strain 168): treP, PTS system trehalose-specific EIIBC component (P39794; by similarity)

Literature: PMID:7608078, PMID:2160944
